HOXC8 (homeobox C8)
Homo sapiens, OmniPath curated transcription factor targets

Targets, with the resources that list them (1):
- TNFRSF11B (TNF receptor superfamily member 11b): CollecTRI, DoRothEA, RegNetwork, TRED, TRRUST; PMID 11139569
